Reaction: holo-[ACP] + a UDP-2-acetamido-3-{[(3R)-3-hydroxyacyl]amino}-2,3-dideoxy-alpha-D-glucopyranose = a (3R)-hydroxyacyl-[ACP] + UDP-2-acetamido-3-amino-2,3-dideoxy-alpha-D-glucopyranose
Not balanced or not checked.
Compounds:
- holo-[ACP] (MNXM1091285; rheaG:9685)
- a UDP-2-acetamido-3-{[(3R)-3-hydroxyacyl]amino}-2,3-dideoxy-alpha-D-glucopyranose (MNXM1561067; chebi:184117), C20H29N4O18P2*, charge -2, SMILES [*][C@@H](O)CC(=O)N[C@H]1[C@H](O)[C@@H](CO)O[C@H](OP(=O)([O-])OP(=O)([O-])OC[C@H]2O[C@@H](N3C=CC(=O)NC3=O)[C@H](O)[C@@H]2O)[C@@H]1NC(C)=O
- a (3R)-hydroxyacyl-[ACP] (MNXM1091346; rheaG:9945)
- UDP-2-acetamido-3-amino-2,3-dideoxy-alpha-D-glucopyranose (MNXM1132917; chebi:184123), C17H27N4O16P2, charge -1, SMILES CC(=O)N[C@H]1[C@@H](OP(=O)([O-])OP(=O)([O-])OC[C@H]2O[C@@H](N3C=CC(=O)NC3=O)[C@H](O)[C@@H]2O)O[C@H](CO)[C@@H](O)[C@@H]1[NH3+]

The same reaction in each source database:
- Rhea: UDP-2-acetamido-3-amino-2,3-dideoxy-alpha-D-glucopyranose + a (3R)-hydroxyacyl-[ACP] = a UDP-2-acetamido-3-{[(3R)-3-hydroxyacyl]amino}-2,3-dideoxy-alpha-D-glucopyranose + holo-[ACP] + H(+)

Names: acyl-[acyl-carrier protein]--UDP-2-acetamido-3-amino-2,3-dideoxy-alpha-D-glucopyranose N-acyltransferase
EC numbers: 2.3.1.305 (acyl-[acyl-carrier protein]--UDP-2-acetamido-3-amino-2,3-dideoxy-alpha-D-glucopyranose N-acyltransferase)
Source identifiers: Rhea 69472
MetaNetX MNXR201270
